Hyperplasia, Mammary gland
Key event 1078, AOP-Wiki

Level of organisation: Tissue
Organ: mammary gland
Component: process mammary gland hyperplasia (MP:0000630), action increased
Upstream events: Increased, circulating estrogen levels; Increased, prolactin exposure
Downstream events: Increased, latency period; Increased, Adenomas/carcinomas (mammary)

Part of:
- GnRH pulse disruption leading to mammary adenomas and carcinomas in the SD rat. (AOP 168, as key event)